Text mining of the figure suggests these Homo sapiens genes: EGFR, TSC2, CCND1, TSC1, CDK6, CDK4, MTOR

Caption: TSC2 mediated crosstalk between the Akt/mTOR pathway and the cyclin D1-CDK4/6 axis.The cyclinD1/CDK4/6 axis is responsible for increased phosphorylation TSC2 and TSC1, and promotes the phosphorylation of the mTOR substrates, 4E-BP1 and S6K1. Additionally, EGFR/HER2 (via Akt) triggers TSC2 phosphorylation, and the combination of CDK4/6is and HER2 inhibitors may suppress mTORC1 activity more than either drug alone; Additionally, greater suppression of mTORC1 activity may relive feedback inhibition of EGFR family kinases. This may render HER2+ breast cancer cells more sensitive to the effects of EGFR/HER2 inhibitors.Akt, protein-kinase B; CDK4/6, cyclin-dependent kinase 4/6; CDK4/6is, CDK4/6 inhibitors; EGFR, epithelial growth-factor receptor; ER, estrogen receptor; E2F, a transcription factor; HER2, human epidermal growth-factor receptor 2; mTOR, mammalian target of rapamycin; P, phosphate; Rb, retinoblastoma protein; TSC1/2, tuberous sclerosis complex 1/2.
Paper: The emerging role of CDK4/6i in HER2-positive breast cancer. Ciara C. O’Sullivan, et al. Ther Adv Med Oncol. 2019;11:1758835919887665. PMC6887797, F1
Pathway figure: TSC2 mediated crosstalk between the Akt/mTOR pathway and the cyclin D1-CDK4/6 axis.The cyclinD1/CDK4/6 axis is responsible for increased phosphorylation TSC2 and TSC1, and promotes the phosphorylation of the mTOR substrates, 4E-BP1 and S6K1
